PSMB10
Organism: Homo sapiens
Identifier: P40306
Protein name: Proteasome subunit beta type-10

Regulation collected from pathway and interaction resources:
1. IFNG (Interferon gamma) activates PSMB10 [Macrophage, Wang; PMID 8811196]
2. Signalling regulators without a cited paper, each activates PSMB10: IRF1 [Wang]
3. Signalling regulators without a cited paper, each inhibits PSMB10: SNCA [Wang]
4. IRF1 (Interferon regulatory factor 1) induces transcription of PSMB10 [ARACNe-GTEx, JASPAR, TRRUST, DoRothEA confidence B; PMID 18694960]
5. NFKB1 (Nuclear factor NF-kappa-B p105 subunit) induces transcription of PSMB10 [TRRUST, DoRothEA confidence D; PMID 18694960]
6. RELA (Transcription factor p65) induces transcription of PSMB10 [TRRUST, DoRothEA confidence D; PMID 18694960]
7. Small molecules without a cited paper, each acts on PSMB10: 11556711, 25183872, 387447 [CancerDrugsDB]
8. Binding partners, no direction known: PSMA1 [HINT, Lit-BM-17, Macrophage, SPIKE, Wang; PMID 14733938, 17506986, 17948026, 33961781, 9419215, 17145710]; PSMA2 [HINT, Lit-BM-17, Macrophage, SPIKE, Wang; PMID 15887188, 17948026, 29167449, 31283222, 33961781, 34045234, 34228444, 19193609, 20937868, 9419215, 17145710]; PSMA3 [Macrophage, Wang; PMID 9419215]; PSMA4 [HINT, Macrophage, Wang; PMID 31283222, 34228444, 9419215]; PSMA5 [Macrophage, Wang; PMID 9419215]; PSMA6 [HINT, Macrophage, Wang; PMID 29167449, 31283222, 34045234, 34228444, 9419215]; PSMA7 [Macrophage, Wang; PMID 9419215]; PSMB1 [HINT, Wang; PMID 29167449, 31283222, 34045234, 34228444]; PSMB3 [HINT, IntAct, Lit-BM-17, Macrophage, Wang; PMID 14733938, 17506986, 17948026, 29167449, 31283222, 33961781, 34045234, 34228444, 9419215]; PSMB4 [HINT, Macrophage, Wang; PMID 17948026, 29167449, 31283222, 33961781, 34045234, 34228444, 9419215]; PSMB6 [Macrophage, Wang; PMID 9419215]; PSMB7 [Macrophage, Wang; PMID 9419215]; PSMB8 [HINT, Macrophage, Wang; PMID 17948026, 29167449, 31283222, 34045234, 34228444, 9419215]; PSMB9 [HINT, HPRD, Macrophage, Wang; PMID 29167449, 31283222, 33961781, 34045234, 34228444, 10329130, 9419215]; PSMC1 [Macrophage, Wang; PMID 15653075]; PSMC2 [Macrophage, Wang; PMID 15653075]; PSMC3 [Macrophage, Wang; PMID 15653075]; PSMC4 [Macrophage, Wang; PMID 15653075]; PSMC5 [Macrophage, Wang; PMID 15653075]; PSMC6 [Macrophage, Wang; PMID 15653075]; PSMD1 [Macrophage, Wang; PMID 15653075]; PSMD11 [Macrophage, Wang; PMID 15653075]; PSMD13 [Macrophage, Wang; PMID 15653075]; PSMD2 [Macrophage, Wang; PMID 15653075]; PSMD3 [Macrophage, Wang; PMID 15653075]; PSMD4 [Macrophage, Wang; PMID 15653075]; PSMD5 [Macrophage, Wang; PMID 15653075]; PSMD6 [Macrophage, Wang; PMID 15653075]; PSMD7 [Macrophage, Wang; PMID 15653075]; PSMD8 [Macrophage, Wang; PMID 15653075]
9. Binding partners, no direction known: PSME1 [Macrophage, Wang; PMID 15653075]; PSME2 [Macrophage, Wang; PMID 15653075]; PTN [HPRD, SPIKE; PMID 16169070, 16713569]

Intercellular roles and location: intracellular